Inositol triphosphate receptor activation
Key event 2037, AOP-Wiki

Level of organisation: Molecular
Upstream events: Activation of metabotropic glutamate receptor
Downstream events: Increased, Intracellular Calcium overload; Increased, glutamate

Part of:
- Calcium overload in dopaminergic neurons of the substantia nigra leading to parkinsonian motor deficits (AOP 464, as molecular initiating event)
- Co-activation of IP3R and RyR leads to reduced IQ and increased socio-economic burden through non-cholinergic mechanisms (AOP 490, as molecular initiating event)

How it works:
Inositol 1,4,5-trisphosphate receptors (IP3Rs) are intracellular calcium release channels located primarily on the membrane of the endoplasmic reticulum (ER).
There are three major isoforms of IP3R in mammals:
- IP3R-1: Predominantly expressed in neurons
- IP3R-2: Found in various tissues in glial cells
- IP3R-3: Widespread but particularly abundant in epithelial and exocrine tissues
Upon binding of IP3 to its receptor (IP3R), the channel undergoes a conformational change that opens the pore, allowing Ca²⁺ stored in the ER lumen to flow into the cytosol. In addition to IP3, the receptor activation requires Ca2+ at nanomolar concentrations, whereas Ca2+ at higher concentrations is inhibitory, causing the receptor to be tightly regulated by Ca2+. This rise in intracellular calcium concentration triggers a broad range of downstream effects, including:
- Gene transcription
- Secretion of hormones and neurotransmitters
- Cell motility
- Synaptic plasticity
- Apoptosis under sustained or excessive activation
Dysregulation of IP3R activity is implicated in numerous diseases, including:
- Neurodegeneration
- Cancer
- Liver and cardiac dysfunction
- Immune disorders

How it is measured or detected:
The activation of IP3R can be modulated by various factors:
- Sensitization by Ca²⁺
- ATP

References:
- Schmitz, E. A., Takahashi, H., & Karakas, E. (2022). Structural basis for activation and gating of IP3receptors. Nature communications, 13(1), 1408. https://doi.org/10.1038/s41467-022-29073-2
- Rezuchova, I., Hudecova, S., Soltysova, A., Matuskova, M., Durinikova, E., Chovancova, B., Zuzcak, M., Cihova, M., Burikova, M., Penesova, A., Lencesova, L., Breza, J., & Krizanova, O. (2019). Type 3 inositol 1,4,5-trisphosphate receptor has antiapoptotic and proliferative role in cancer cells. Cell death & disease, 10(3), 186. https://doi.org/10.1038/s41419-019-1433-4